Dolichyl pyrophosphate Glc1Man9GlcNAc2 alpha-1,3-glucosyltransferase (ALG8, UniProt P40351)

Organism: Saccharomyces cerevisiae S288C
EC: 2.4.1.265

Function
Adds the second glucose residue to the lipid-linked oligosaccharide precursor for N-linked glycosylation. Transfers glucose from dolichyl phosphate glucose (Dol-P-Glc) onto the lipid-linked oligosaccharide Glc(1)Man(9)GlcNAc(2)-PP-Dol.

Reactions catalysed
Glucosyl-(mannosyl)9-(N-acetylglucosaminyl)2-diphosphodolichol + Dolichyl b-D-glucosyl phosphate => (Glucosyl)2(mannosyl)9-(N-acetylglucosaminyl)2-diphosphodolichol + Dolichol phosphate + Hydrogen Ion